4-hydroxy-3-methylbut-2-en-1-yl diphosphate synthase (flavodoxin) (gene ISPG, UniProt Q6A7L2, HMDBP12186); also called 1-hydroxy-2-methyl-2-(E)-butenyl 4-diphosphate synthase

Organism: Cutibacterium acnes KPA171202
EC: 1.17.7.3
Specific function: Converts 2C-methyl-D-erythritol 2,4-cyclodiphosphate (ME-2,4cPP) into 1-hydroxy-2-methyl-2-(E)-butenyl 4-diphosphate.
Domains: GcpE (PF04551)

Pathways
Biosynthesis of secondary metabolites (map01110); isopentenyl diphosphate biosynthesis via DXP pathway; Terpenoid backbone biosynthesis (map00900)

Associated metabolites
2-C-Methyl-D-erythritol

Gene Ontology
Biological process: terpenoid biosynthetic process; isopentenyl diphosphate biosynthetic process, methylerythritol 4-phosphate pathway
Molecular function: 4 iron, 4 sulfur cluster binding; iron ion binding; 4-hydroxy-3-methylbut-2-en-1-yl diphosphate synthase activity

References
PMID 15286373